Ingenuity pathway analysis of FGF/FGFR pathway suppressed by cordycepin in MA-10 cells
Anti-Cancer Effect of Cordycepin on FGF9-Induced Testicular Tumorigenesis. Ming-Min Chang, et al. Int J Mol Sci. 2020 Nov;21(21):8336. PMC7672634, F1

Ingenuity pathway analysis of FGF/FGFR pathway suppressed by cordycepin in MA-10 cells. Microarray analysis was performed on MA-10 cells treated with either 100 μM cordycepin or a vehicle for 3 h. The genes significantly up- and down-regulated by cordycepin were overlaid onto the canonical signaling pathways by using an Ingenuity Pathways Analysis (IPA) program (IPA, QIAGEN Inc., https://www.qiagenbioinformatics.com/products/ingenuity-pathway-analysis). The genes significantly regulated by cordycepin were mapped onto the canonical FGF signaling pathway. The activation or inhibition effects of the pathways were predicted by the molecule activity predictor (MAP) overlay tools in the IPA program. Red-Green color indicates the level of gene expression. Blue color indicates the inhibitory effect, whereas an orange color indicates an activating effect. Yellow color means that the finding is inconsistent with the state of downstream molecules, and a gray color means no prediction on the path.

Text mining of the figure suggests these Homo sapiens genes: HGF, GRB2, CRK, ITPR1, STAT3, MAPKAPK2
